MNXR190202: 2-methylpropanoyl-CoA enzyme N6-dihydrolipoyllysine

Reaction: 2-methylpropanoyl-CoA + (R)-dihydrolipoamide = CoA + S(8)-(2-methylpropanoyl)dihydrolipoamide
Mass and charge balanced.
Compounds:
- 2-methylpropanoyl-CoA (MNXM1104531; chebi:57338), C25H38N7O17P3S, charge -4, SMILES CC(C)C(=O)SCCNC(=O)CCNC(=O)[C@H](O)C(C)(C)COP(=O)([O-])OP(=O)([O-])OC[C@H]1O[C@@H](N2C=NC3=C2N=CN=C3N)[C@H](O)[C@@H]1OP(=O)([O-])[O-]
- (R)-dihydrolipoamide (MNXM1277; chebi:43711), C8H17NOS2, charge 0, SMILES NC(=O)CCCC[C@@H](S)CCS
- CoA (MNXM727276; chebi:57287), C21H32N7O16P3S, charge -4, SMILES CC(C)(COP(=O)([O-])OP(=O)([O-])OC[C@H]1O[C@@H](N2C=NC3=C2N=CN=C3N)[C@H](O)[C@@H]1OP(=O)([O-])[O-])[C@@H](O)C(=O)NCCC(=O)NCCS
- S(8)-(2-methylpropanoyl)dihydrolipoamide (MNXM740144; chebi:17577), C12H23NO2S2, charge 0, SMILES CC(C)C(=O)SCCC(S)CCCCC(N)=O
EC numbers: 2.3.1.168 (dihydrolipoyllysine-residue (2-methylpropanoyl)transferase)

The same reaction in each source database:
- BiGG AT_MBD2 (2-methylpropanoyl-CoA enzyme N6-dihydrolipoyllysine): Coenzyme A + S-(2-Methylpropanoyl)-dihydrolipoamide = Dihydrolipoamide C8H17NOS2 + Isobutyryl-CoA
- BiGG BKDC: Dihydrolipoamide C8H17NOS2 + Isobutyryl-CoA = Coenzyme A + H+ + S-(2-Methylpropanoyl)-dihydrolipoamide
- BiGG DHRT_ibcoa (Dihydrolipoyllysine-residue (2-methylpropanoyl)transferase, Isobutyryl-CoA forming): Dihydrolipoamide C8H17NOS2 + Isobutyryl-CoA = Coenzyme A + S-(2-Methylpropanoyl)-dihydrolipoamide
- SABIO-RK 2558: Dihydrolipoamide + 2-Methylpropanoyl-CoA = Coenzyme A + S-(2-Methylpropanoyl)-dihydrolipoamide
- VMH DHLCOALT: dihydrolipoamide + isobutyryl-CoA(4-) => Coenzyme A + S-(2-Methylpropanoyl)-dihydrolipoamide
- VMH RE3326M: isobutyryl-CoA(4-) + dihydrolipoamide => Coenzyme A + S-(2-Methylpropanoyl)-dihydrolipoamide
- VMH r0561: Coenzyme A + S-(2-Methylpropanoyl)-dihydrolipoamide => isobutyryl-CoA(4-) + dihydrolipoamide
